LEGNAIOLI_ABA_TOC1-OX_MISS-EXPRESSED
Arabidopsis thaliana, PlantGSEA

ABA-related genes miss-expressed in TOC1-ox (Table S4 PubmedID:19816401)

Despite our increasing knowledge on the transcriptional networks connecting abscisic acid (ABA) signalling with the circadian clock, the molecular nodes in which both pathways converge to translate the environmental information into a physiological response are not known. Here, we provide evidence of a feedback mechanism linking the circadian clock with plant responses to drought. A key clock component (TOC1, timing of CAB expression 1) binds to the promoter of the ABA-related gene (ABAR/CHLH/GUN5) and controls its circadian expression. TOC1 is in turn acutely induced by ABA and this induction advances the phase of TOC1 binding and modulates ABAR circadian expression. Moreover, the gated induction of TOC1 by ABA is abolished in ABAR RNAi plants suggesting that the reciprocal regulation between ABAR and TOC1 expression is important for sensitized ABA activity. Genetic studies with TOC1 and ABAR over-expressing and RNAi plants showed defective responses to drought, which support the notion that clock-dependent gating of ABA function is important for cellular homeostasis under dry environments

Authors: Liming Lai and Xijin Ge
Collection: Literature

Genes (217):
AT3G19000, HSFA6A, SWEET1, RHS19, DHNAT1, AT3G27220, AT5G45650, RALFL32, CDA1, AT2G38000, COBL2, AT1G05140, UBC2, AT5G15120, NUDT6, NHL3, SDR1, KTI1, ATTPS6, CYCP1;1, NAS3, AT5G44260, AT3G04000, SCL13, AT1G43910,
ESP, AT1G13640, AT5G47610, FTM1, SQD1, AT1G54870, AT4G24130, WRKY48, PCS1, BCDH BETA1, DGR2, LTI65, AT2G41640, CML38, HR4, FBA5, TT4, DYL1, JMJD5, TOC1, TT7, AT2G23910, ABCC10, PDLP1, AT4G08850,
ERF71, CORI3, AT5G23920, UGT84A3, 4CL3, cPT4, AT1G33811, PAO4, AT4G38950, F3H, AT1G51890, SQP1, CHIL, Prx37, AT5G59490, AT1G19200, AT2G17280, PDF2.1, DAC, CLC-B, GLDP2, COR27, AGP30, ARABIDILLO-1, CYP72A15,
CRK11, LHCB4.2, MDAR4, MLP423, AT3G17520, LSF1, AR781, WR3, ADT4, AT5G05100, AT1G09500, SWEET4, AT5G01300, PR-1-LIKE, A/N-InvC, AT3G51090, AT1G03520, AT2G19970, AT3G04640, NPC6, AT1G66130, AT1G61900, APS3, CYP89A2, AT3G51330,
AT5G45310, UGT74E2, AT4G36010, AT1G76190, AT2G37870, ARCK1, AT5G57345, AT1G28600, AT1G50575, FLS1, NRT1.8, TBL41, ftsh9, BCB, PME61, UMAMIT33, EDS16, GASA6, AT1G19450, Fes1B, NUDX13, IAA18, PHOT2, SCPL7, AT3G13760,
AT1G02700, THI2.2, RD21B, AT2G05260, AT2G29670, NRT1.7, CYP81H1, ZIP7, AT5G52450, SUS1, ATSPS4F, PRR3, TH8, GA2OX2, MYBR1, AT3G56080, HB-7, AT2G45220, PHT4;1, AT5G19500, HAT3, AT5G18630, AT4G27280, SS3, SAG13,
DIC3, AT5G59130, AT5G35970, UGT73C1, AT2G19880, SQE6, ABCI21, AT1G49740, JAL23, LOX3, AT3G22540, iPGAM1, AT2G39400, PCK1, KAT5, AT1G06000, AT1G72900, MYB111, STZ, XTH31, AT2G39110, AT3G53950, GLK2, ARASP, AT4G21020,
TBL37, AT5G39590, TLP2, DIN2, SAUR36, AT1G65490, AT2G21830, NFU3, UGT78D2, AT5G64100, UGT85A1, BGAL10, NANA, AT3G16330, LBD41, ATPMEPCRB, AT2G33830, HAI2, BEH1, ADH1, FLS2, APR3, AT5G14650, PS2, BAM5,
CLC-C, LHY, PAP16, AT2G29300, STO, PTR3, SZF1, AT1G75770, WRKY60, GSTU24, ATH1, RXF12, UGT88A1, XGD1, NEET, GDPD2, AT5G38710
